Organism: Pseudomonas aeruginosa PAO1
Location: Unknown
Specific function: nuclease activity, nucleic acid binding

Protein: conserved hypothetical protein (PA4424); also called yraN